L-asparagine biosynthesis in Bacillus cereus (strain AH187)

Class: Amino-acid biosynthesis

Sub-pathway: L-asparagine from L-aspartate (ammonia route)
Step 1 of 1: Aspartate--ammonia ligase, gene asnA (BCAH187_A1928), UniProt B7HMI7, EC 6.3.1.1
  L-aspartate + NH4(+) + ATP = L-asparagine + AMP + diphosphate + H(+) [RHEA:11372]
  Location: Cytoplasm
  Evidence for the pathway: by sequence model
